Pathway: (R)-pantothenate biosynthesis
Organism: Dinoroseobacter shibae (strain DSM 16493 / NCIMB 14021 / DFL 12)

Class: Cofactor biosynthesis

Sub-pathway: (R)-pantothenate from (R)-pantoate and beta-alanine
Step 1 of 1: Pantothenate synthetase, gene panC (Dshi_2952), UniProt A8LKA2, EC 6.3.2.1
  (R)-pantoate + beta-alanine + ATP = (R)-pantothenate + AMP + diphosphate + H(+) [RHEA:10912]
  Location: Cytoplasm
  Evidence for the pathway: by sequence model
